Activation, Glutamate-gated chloride channels leads to Increased, Chloride conductance
Key event relationship 1057, AOP-Wiki
Upstream event: Activation, Glutamate-gated chloride channels
Downstream event: Increased, Chloride conductance

Part of:
- Glutamate-gated chloride channel activation leading to neurotransmission inhibition associated mortality (AOP 161)